(Gal)2 (GlcNAc)2 (Man)3
KEGG glycan G12182

Properties
Mass: 1235.1
Composition: (Gal)2 (GlcNAc)2 (Man)3
